iEC1349_Crooks: Purine and Pyrimidine Biosynthesis
Organism: Escherichia coli ATCC 8739
25 reactions and 22 genes.
The model file names no subsystems; reactions are grouped by the subsystem or pathway that their identifiers have in BiGG, VMH, KEGG or MetaCyc, so a group may be only a fragment of its pathway.

1. Phosphoribosylaminoimidazole carboxylase (mutase rxn), EC 5.4.99.18
   5-amino-1-(5-phospho-D-ribosyl)imidazole-4-carboxylate <-> 5-phosphoribosyl-5-carboxyaminoimidazole  (cytosol)
   Genes: ECOLC_RS16675
   Rhea 13194, 13196; KEGG R07405; MetaNetX MNXR95645

2. Aspartate carbamoyltransferase, EC 2.1.3.2
   L-Aspartate + Carbamoyl phosphate -> N-Carbamoyl-L-aspartate + H+ + Phosphate  (cytosol)
   Genes: (ECOLC_RS20265 and ECOLC_RS20260) or ECOLC_RS20260
   Rhea 20015, 20014; KEGG R01397; MetaNetX MNXR96080

3. Dihydroorotase, EC 3.5.2.3
   (S)-Dihydroorotate + H2O <-> N-Carbamoyl-L-aspartate + H+  (cytosol)
   Genes: ECOLC_RS13610
   Rhea 24296, 24298; KEGG R01993; MetaNetX MNXR97428

4. Dihydoorotic acid dehydrogenase (quinone8)
   (S)-Dihydroorotate + Ubiquinone-8 -> Orotate + Ubiquinol-8  (cytosol)
   Genes: ECOLC_RS14250
   Rhea 28689, 28688; MetaNetX MNXR97418

5. Orotate phosphoribosyltransferase, EC 2.4.2.10
   Orotidine 5'-phosphate + Diphosphate <-> Orotate + 5-Phospho-alpha-D-ribose 1-diphosphate  (cytosol)
   Genes: ECOLC_RS00375
   Rhea 10381, 10383; KEGG R01870; MetaNetX MNXR102231

6. Glutamine phosphoribosyldiphosphate amidotransferase, EC 2.4.2.14
   L-Glutamine + H2O + 5-Phospho-alpha-D-ribose 1-diphosphate -> L-Glutamate + Diphosphate + 5-Phospho-beta-D-ribosylamine  (cytosol)
   Genes: ECOLC_RS07200
   Rhea 14905, 14908; KEGG R01072; MetaNetX MNXR100287

7. Phosphoribosylglycinamide synthase, EC 6.3.4.13
   ATP + Glycine + 5-Phospho-beta-D-ribosylamine <-> ADP + N1-(5-Phospho-D-ribosyl)glycinamide + H+ + Phosphate  (cytosol)
   Genes: ECOLC_RS21625
   KEGG R04144; MetaNetX MNXR103139

8. GAR transformylase-T, EC 2.1.2.-
   ATP + Formate + N1-(5-Phospho-D-ribosyl)glycinamide -> ADP + N2-Formyl-N1-(5-phospho-D-ribosyl)glycinamide + H+ + Phosphate  (cytosol)
   Genes: ECOLC_RS09570
   Rhea 24830, 24832; KEGG R06974; MetaNetX MNXR100042

9. Phosphoribosylglycinamide formyltransferase, EC 2.1.2.2
   10-Formyltetrahydrofolate + N1-(5-Phospho-D-ribosyl)glycinamide <-> N2-Formyl-N1-(5-phospho-D-ribosyl)glycinamide + H+ + 5,6,7,8-Tetrahydrofolate  (cytosol)
   Genes: ECOLC_RS06325
   Rhea 15053, 15054; KEGG R04325; MetaNetX MNXR99623

10. Phosphoribosylformylglycinamidine synthase, EC 6.3.5.3
   ATP + N2-Formyl-N1-(5-phospho-D-ribosyl)glycinamide + L-Glutamine + H2O -> ADP + 2-(Formamido)-N1-(5-phospho-D-ribosyl)acetamidine + L-Glutamate + H+ + Phosphate  (cytosol)
   Genes: ECOLC_RS06035
   Rhea 17132, 17129; MetaNetX MNXR138721

11. Phosphoribosylaminoimidazole synthase, EC 6.3.3.1
   ATP + 2-(Formamido)-N1-(5-phospho-D-ribosyl)acetamidine -> ADP + 5-amino-1-(5-phospho-D-ribosyl)imidazole + 2 H+ + Phosphate  (cytosol)
   Genes: ECOLC_RS06330
   Rhea 23033, 23032; MetaNetX MNXR138720

12. Phosphoribosylaminoimidazole carboxylase, EC 6.3.4.18
   5-amino-1-(5-phospho-D-ribosyl)imidazole + ATP + Bicarbonate -> 5-phosphoribosyl-5-carboxyaminoimidazole + ADP + H+ + Phosphate  (cytosol)
   Genes: ECOLC_RS16680
   Rhea 19318, 19320; MetaNetX MNXR95644

13. Phosphoribosylaminoimidazolecarboxamide formyltransferase, EC 2.1.2.3
   10-Formyltetrahydrofolate + 5-Amino-1-(5-Phospho-D-ribosyl)imidazole-4-carboxamide <-> 5-Formamido-1-(5-phospho-D-ribosyl)imidazole-4-carboxamide + 5,6,7,8-Tetrahydrofolate  (cytosol)
   Genes: ECOLC_RS21620
   Rhea 22192, 22193; KEGG R04560; MetaNetX MNXR95639

14. IMP cyclohydrolase, EC 2.1.2.3, 3.5.4.10
   H2O + IMP <-> 5-Formamido-1-(5-phospho-D-ribosyl)imidazole-4-carboxamide  (cytosol)
   Genes: ECOLC_RS21620
   Rhea 18446, 18445; KEGG R01127; MetaNetX MNXR100783

15. Dihydroorotic acid (menaquinone-8)
   (S)-Dihydroorotate + Menaquinone 8 -> Menaquinol 8 + Orotate  (cytosol)
   Genes: ECOLC_RS14250
   Rhea 29200, 29201; MetaNetX MNXR97421

16. Orotidine-5'-phosphate decarboxylase, EC 4.1.1.23
   H+ + Orotidine 5'-phosphate -> CO2 + UMP  (cytosol)
   Genes: ECOLC_RS12560
   Rhea 11597, 11599; KEGG R00965; MetaNetX MNXR102190

17. Phosphoribosylaminoimidazolesuccinocarboxamide synthase, EC 6.3.2.6
   5-amino-1-(5-phospho-D-ribosyl)imidazole-4-carboxylate + L-Aspartate + ATP -> (S)-2-[5-Amino-1-(5-phospho-D-ribosyl)imidazole-4-carboxamido]succinate + ADP + H+ + Phosphate  (cytosol)
   Genes: ECOLC_RS06450
   Rhea 22631, 22628; KEGG R04591; MetaNetX MNXR108987

18. Adenylosuccinate lyase, EC 4.3.2.2
   (S)-2-[5-Amino-1-(5-phospho-D-ribosyl)imidazole-4-carboxamido]succinate <-> 5-Amino-1-(5-Phospho-D-ribosyl)imidazole-4-carboxamide + Fumarate  (cytosol)
   Genes: ECOLC_RS13270
   Rhea 23920, 23923; KEGG R04559; MetaNetX MNXR108966

19. Adenylsuccinate lyase, EC 4.3.2.2
   N6-(1,2-Dicarboxyethyl)-AMP <-> AMP + Fumarate  (cytosol)
   Genes: ECOLC_RS13270
   Rhea 16854, 16853; KEGG R01083; MetaNetX MNXR95493

20. Fumarate dependent DHORD, EC 1.3.98.1
   (S)-Dihydroorotate + Fumarate -> Orotate + Succinate  (cytosol)
   Rhea 30059, 30060; KEGG R01867; MetaNetX MNXR97425

21. CTP synthase (glutamine), EC 6.3.4.2
   ATP + L-Glutamine + H2O + UTP -> ADP + CTP + L-Glutamate + 2 H+ + Phosphate  (cytosol)
   Genes: pyrG [ECOLC_RS04985]
   Rhea 26427, 26429; KEGG R00573; MetaNetX MNXR96945

22. Adenylosuccinate synthase, EC 6.3.4.4
   L-Aspartate + GTP + IMP -> N6-(1,2-Dicarboxyethyl)-AMP + GDP + 2 H+ + Phosphate  (cytosol)
   Genes: ECOLC_RS20625
   Rhea 15755, 15756; KEGG R01135; MetaNetX MNXR95495

23. GMP reductase, EC 1.7.1.7
   GMP + 2 H+ + NADPH -> IMP + NADP+ + Ammonium  (cytosol)
   Genes: ECOLC_RS19085
   Rhea 17186, 17188; KEGG R01134; MetaNetX MNXR100382

24. IMP dehydrogenase, EC 1.1.1.205
   H2O + IMP + NAD+ -> H+ + NADH + Xanthosine 5'-phosphate  (cytosol)
   Genes: ECOLC_RS06280
   Rhea 11711, 11710; KEGG R01130; MetaNetX MNXR100830

25. GMP synthase, EC 6.3.5.2
   ATP + L-Glutamine + H2O + Xanthosine 5'-phosphate -> AMP + L-Glutamate + GMP + 2 H+ + Diphosphate  (cytosol)
   Genes: ECOLC_RS06285
   Rhea 11680, 11682; KEGG R01231; MetaNetX MNXR100384